# CXCL12-CXCR4-PKC-ERK signaling pathaway
KEGG network element N00546, Homo sapiens
Type: Reference

## Definition
CXCL12 -> CXCR4 -> GNAQ -> (PLCB,PLCG) -> IP3 -> Ca2+ -> PKC -> RAF -> MEK -> ERK

## Steps
(1) CXCL12 activates CXCR4.
(2) CXCR4 activates GNAQ.
(3) GNAQ activates (PLCB,PLCG) (PLCB1, PLCB2, PLCB3, PLCB4, PLCG1, PLCG2).
(4) (PLCB,PLCG) leads to IP3 (D-myo-Inositol 1, 4, 5-trisphosphate).
(5) IP3 leads to Ca2+ (Calcium cation).
(6) Ca2+ activates PKC (PRKCA, PRKCB, PRKCG).
(7) PKC activates RAF (ARAF, BRAF, RAF1).
(8) RAF activates MEK (MAP2K1, MAP2K2).
(9) MEK activates ERK (MAPK1, MAPK3).

## Metabolites
D-myo-Inositol 1,4,5-trisphosphate (C01245)
Calcium cation (C00076)

## Genes
CXCL12; C-X-C motif chemokine ligand 12 (GeneID 6387)
CXCR4; C-X-C motif chemokine receptor 4 (GeneID 7852)
GNAQ; G protein subunit alpha q (GeneID 2776)
PLCB1; phospholipase C beta 1 (GeneID 23236)
PLCB2; phospholipase C beta 2 (GeneID 5330)
PLCB3; phospholipase C beta 3 (GeneID 5331)
PLCB4; phospholipase C beta 4 (GeneID 5332)
PLCG1; phospholipase C gamma 1 (GeneID 5335)
PLCG2; phospholipase C gamma 2 (GeneID 5336)
PRKCA; protein kinase C alpha (GeneID 5578)
PRKCB; protein kinase C beta (GeneID 5579)
PRKCG; protein kinase C gamma (GeneID 5582)
ARAF; A-Raf proto-oncogene, serine/threonine kinase (GeneID 369)
BRAF; B-Raf proto-oncogene, serine/threonine kinase (GeneID 673)
RAF1; Raf-1 proto-oncogene, serine/threonine kinase (GeneID 5894)
MAP2K1; mitogen-activated protein kinase kinase 1 (GeneID 5604)
MAP2K2; mitogen-activated protein kinase kinase 2 (GeneID 5605)
MAPK1; mitogen-activated protein kinase 1 (GeneID 5594)
MAPK3; mitogen-activated protein kinase 3 (GeneID 5595)

## Network maps
Hepatocellular carcinoma (nt06263)
Hepatitis B virus (HBV) (nt06162)

## Pathways
Chemokine signaling pathway (hsa04062)

## References
Werry TD et al. "Ins and outs" of seven-transmembrane receptor signalling to ERK. Trends Endocrinol Metab 16:26-33 (2005) doi:10.1016/j.tem.2004.11.008
Cojoc M et al. Emerging targets in cancer management: role of the CXCL12/CXCR4 axis. Onco Targets Ther 6:1347-61 (2013) doi:10.2147/OTT.S36109
